RHEA:76199: oxalate(in) = oxalate(out)

Left side:
- oxalate [oxalate(2−)] (inside): CHEBI:30623; formula C2O4, charge -2; SMILES O=C([O-])C(=O)[O-]
Right side:
- oxalate [oxalate(2−)] (outside): CHEBI:30623; formula C2O4, charge -2; SMILES O=C([O-])C(=O)[O-]
Reaction SMILES (left to right): O=C([O-])C(=O)[O-]>>O=C([O-])C(=O)[O-]
Status: approved, transport across a membrane, chemically balanced.

Enzymes curated in Swiss-Prot (4 proteins, 4 organisms):
- Homo sapiens (Human): SLC26A7, Anion exchange transporter (Q8TE54; experimental; PMID:11834742)
- Mus musculus (Mouse): Slc26a7, Anion exchange transporter (Q8R2Z3; by similarity)
- Oryctolagus cuniculus (Rabbit): SLC26A7, Anion exchange transporter (Q8HY59; by similarity)
- Pongo abelii (Sumatran orangutan) (Pongo pygmaeus abelii): SLC26A7, Anion exchange transporter (Q5RAL2; by similarity)

Literature: PMID:11834742
